Adamantanone: biotransformation pathway (enviPath, EAWAG-BBD)

Oxygenated adamantanes such as hydroxylated adamantanone have recently shown to possess promising immunomodulating and other useful properties. Adamantanone is hydroxylated by purified cytochrome P-450CAM, the camphor hydroxylating component of soluble camphor monooxygenase from Pseudomonas putida ATCC 17453. After growth in media with camphor as sole carbon and energy source, washed cells were capable of transforming adamantanone into number of metabolites. Microbial metabolism of adamantanone (tricyclo[3.3.13,7]decan-2-one) is documented by [http://www.ncbi.nlm.nih.gov/pubmed/1510672| Selifonov (1992).] The potential of such organisms in the biotransformation and production of specialty chemicals however has not yet been fully explored. Hydroxylated and non-hydroxylated adamantane lactones, compounds of potential pharmaceutical and synthetic interest, can be easily obtained using the same biocatalyst, cells of the P.putida, in a "one pot synthesis" in essentially quantitative yield. Biotransformation pathways for adamantanone in P.putida strain PpG1 (ATCC 17453) can be proposed as shown in the pathway map. Two divergent reactions of adamantanone oxidation are apparently provided by enzymes responsible for the initial steps of camphor catabolism: camphor 5-monooxygenase(P-450CAM) and camphor 1,2-monooxygenase, a NADH-dependent two-component cycloalkanone monooxygenase, leading to formation of 5-hydroxyadamantan-2-one and 4-oxahomoadamantan-5-one, respectively. Cytochrome P-450CAM in cell-free experiments has been shown to catalyze the formation of 5-hydroxyadamantan-2-one from adamantanone. However, camphor 1,2-monooxygenase appears to be the first enzyme shown to perform biological Baeyer-Villiger reaction with adamantanone. Further conversion of compounds to hydroxylactone are evidently mediated by camphor 1,2-monooxygenase and camphor 5-monooxygenase both recognizing these adamantane derivatives as substrate analogs of camphor. The hydroxylactone 1-hydroxy-4-oxahomoadamantan-5-one accumulates, although this organism can hydrolyze the camphor lactone.